EC 2.4.1.81: flavone 7-O-beta-glucosyltransferase (BRENDA)
Reaction: UDP-glucose + 5,7,3',4'-tetrahydroxyflavone = UDP + 7-O-beta-D-glucosyl-5,7,3',4'-tetrahydroxyflavone
Class: Transferases > Glycosyltransferases > Hexosyltransferases
Synonyms: AtGT-2, glucosyltransferase, uridine diphosphoglucose-apigenin 7-O-, glucosyltransferase, uridine diphosphoglucose-luteolin, UDP-glucose-apigenin beta-glucosyltransferase, UDP-glucosyltransferase, UDPglucose-luteolin beta-D-glucosyltransferase, uridine diphosphoglucose-apigenin 7-O-glucosyltransferase, YjiC
KEGG pathways: Biosynthesis of secondary metabolites; Flavone and flavonol biosynthesis; Flavonoid biosynthesis; Isoflavonoid biosynthesis; Phenylpropanoid biosynthesis
MetaCyc pathways: apigenin glycosides biosynthesis; daidzein conjugates interconversion; eupatolitin 3-O-glucoside biosynthesis; genistein conjugates interconversion; kaempferol glycoside biosynthesis (Arabidopsis); luteolin glycosides biosynthesis; naringenin glycoside biosynthesis; quercetin glucoside biosynthesis (Allium); quercetin glycoside biosynthesis (Arabidopsis); sinapate ester biosynthesis

Protein:
- Petroselinum crispum, Oryza sativa Japonica Group, Glycine max [Sutter 1972, Peng 2017, Yin 2017]
- A0A4D6J6N6, A0A4D6J6W7; Erigeron breviscapus [Yang 2019]
- UGT73B1 (Q8VZE9); Arabidopsis thaliana [Kim 2006]
- UGT89C1 (Q9LNE6); Arabidopsis thaliana [Parajuli 2017]
- yjiC (Q65JC2); Bacillus licheniformis, Bacillus licheniformis DSM 13 [Li 2017, Cho 2019, Parajuli 2017]

Reaction and mechanism:
- UDP-glucose + 5,7,3',4'-tetrahydroxyflavone = UDP + 7-O-beta-D-glucosyl-5,7,3',4'-tetrahydroxyflavone (GTs are generally regarded as unidirectional catalysts that drive the formation of glycosidic bonds from NDP-sugar donors and aglycon acceptors according to a nucleophilic substitution mechanism (SN2). An SN2 attack by the aromatic hydroxyl or carboxylate oxygen to the anomeric carbon of UDP-glucose is performed in the aromatic O-glucoside or acyl-glucose ester forming reactions); Erigeron breviscapus [Yang 2019]
- UDP-glucose + 5,7,3',4'-tetrahydroxyflavone = UDP + 7-O-beta-D-glucosyl-5,7,3',4'-tetrahydroxyflavone (GTs are generally regarded as unidirectional catalysts that drive the formation of glycosidic bonds from NDP-sugar donors and aglycon acceptors according to a nucleophilic substitution mechanism (SN2). An SN2 attack by the aromatic hydroxyl or carboxylate oxygen to the anomeric carbon of UDP-glucose is performed in the aromatic O-glucoside or acyl-glucoseester forming reactions); Erigeron breviscapus [Yang 2019]

Natural substrates and products:
- UDP-glucose + 3',4',5,7-tetrahydroxyflavone -> UDP + 7-O-beta-D-glucosyl-3',4',5,7-tetrahydroxyflavone (involved in biosynthesis of flavone glucosides); Petroselinum crispum [Sutter 1972]
- UDP-glucose + 5,7,3',4'-tetrahydroxyflavone -> UDP + 7-O-beta-D-glucosyl-5,7,3',4'-tetrahydroxyflavone; Erigeron breviscapus [Yang 2019]

Substrates and products:
- UDP is preferred over other NDP-sugars. The conversion of 7-hydroxyflavone to its glucoside is 33.6, 19.4, 22.1 and 15% when TDP-, CDP-, ADP- and GDP-glucose are used; Bacillus licheniformis, Bacillus licheniformis DSM 13 [Cho 2019]
- isoform UGT89C1 displays flexibility in terms of substrates and in using bacterial indigenous dTDP-beta-L-rhamnose as a sugar donor; Arabidopsis thaliana [Parajuli 2017]
- the enzyme exhibits broad substrate specificity toward 21 structurally diverse types of phenolic acids, including (hydroxy)cinnamates, vanillic acid, 3-hydroxycoumarin, and 7-hydroxyflavonoids, overview. The optimized model reactions are performed with 2-nitrophenyl-beta-D-glucopyranoside as a sugar donor and diverse substrates as acceptors under the catalysis of UGT75L25. With a relatively broad substrate promiscuity, diverse 1-O-acyl-glucose-esters and glucosides are produced by the EbUGTs. Reversible glucosylation in the one-pot reaction coupled by UGT75L25 with oroxylin A, wogonin, and chrysin as acceptors and 2-nitrophenyl-beta-D-glucopyranoside as donor. Conversions of 5-hydroxy-6-methoxy-4-oxo-2-phenyl-4H-1-benzopyran-7-yl beta-D-glucopyranoside, 5-hydroxy-8-methoxy-4-oxo-2-phenyl-4H-1-benzopyran-7-yl beta-D-glucopyranoside, and 5-hydroxy-4-oxo-2-phenyl-4H-1-benzopyran-7-yl beta-D-glucopyranoside are 58%, 20%, and 27%, respectively; Erigeron breviscapus [Yang 2019]
- the enzyme exhibits broad substrate specificity toward 21 structurally diverse types of phenolic acids, including (hydroxy)cinnamates, vanillic acid, 3-hydroxycoumarin, and 7-hydroxyflavonoids, overview. The optimized model reactions are performed with 2-nitrophenyl-beta-D-glucopyranoside as a sugar donor and diverse substrates as acceptors under the catalysis of UGT75X1. With a relatively broad substrate promiscuity, diverse 1-O-acyl-glucose-esters and glucosides are produced by the EbUGTs. No activity with chrysin, luteolin, quercetin, genistein, and vanillic acid with UDP-glucose as donor; Erigeron breviscapus [Yang 2019]
- 2 dTDP-2-deoxy alpha-D-glucose + 2 genistein -> 2 dTDP + 7-O-(2-deoxy-beta-D-glucopyranosyl)genistein + 4'-O-(2-deoxy-beta-D-glucopyranosyl)genistein; Bacillus licheniformis, Bacillus licheniformis DSM 13 [Parajuli 2017]
- 2 UDP-D-glucose + corylifol A -> 2 UDP + corylifol A-4',7-di-O-beta-D-glucopyranoside; Bacillus licheniformis, Bacillus licheniformis DSM 13 [Li 2017]
- 2-nitrophenyl-beta-D-glucopyranoside + chrysin -> 2-nitrophenol + 5-hydroxy-4-oxo-2-phenyl-4H-1-benzopyran-7-yl beta-D-glucopyranoside; Erigeron breviscapus [Yang 2019]
- 2-nitrophenyl-beta-D-glucopyranoside + chrysin <=> 2-nitrophenol + 5-hydroxy-4-oxo-2-phenyl-4H-1-benzopyran-7-yl beta-D-glucopyranoside; Erigeron breviscapus [Yang 2019]
- 2-nitrophenyl-beta-D-glucopyranoside + oroxylin A -> 2-nitrophenol + 5-hydroxy-6-methoxy-4-oxo-2-phenyl-4H-1-benzopyran-7-yl beta-D-glucopyranoside; Erigeron breviscapus [Yang 2019]
- 2-nitrophenyl-beta-D-glucopyranoside + oroxylin A <=> 2-nitrophenol + 5-hydroxy-6-methoxy-4-oxo-2-phenyl-4H-1-benzopyran-7-yl beta-D-glucopyranoside; Erigeron breviscapus [Yang 2019]
- 2-nitrophenyl-beta-D-glucopyranoside + wogonin -> 2-nitrophenol + 5-hydroxy-8-methoxy-4-oxo-2-phenyl-4H-1-benzopyran-7-yl beta-D-glucopyranoside; Erigeron breviscapus [Yang 2019]
- 2-nitrophenyl-beta-D-glucopyranoside + wogonin <=> 2-nitrophenol + 5-hydroxy-8-methoxy-4-oxo-2-phenyl-4H-1-benzopyran-7-yl beta-D-glucopyranoside; Erigeron breviscapus [Yang 2019]
- ADP-glucose + 7,8-dihydroxyflavone -> ADP + 7-O-beta-D-glucosyl-7,8-dihydroxyflavone; Bacillus licheniformis, Bacillus licheniformis DSM 13 [Cho 2019]
- CDP-glucose + 4',7-dihydroxyflavone -> CDP + 7-O-beta-D-glucosyl-4',7-dihydroxyflavone; Bacillus licheniformis, Bacillus licheniformis DSM 13 [Cho 2019]
- dTDP-beta-L-rhamnose + genistein -> dTDP + 7-O-(alpha-L-rhamnopyranosyl)genistein; Arabidopsis thaliana [Parajuli 2017]
- TDP-glucose + curcumin -> TDP + 7-O-beta-D-glucosyl-curcumin; Bacillus licheniformis, Bacillus licheniformis DSM 13 [Cho 2019]
- TDP-glucose + luteolin -> TDP + 7-O-beta-D-glucosylluteolin; Petroselinum crispum [Sutter 1972]
- UDP-alpha-D-glucose + 3,7,4'-trihydroxyflavone -> UDP + 7-O-beta-D-glucosyl-3,7,4'-trihydroxyflavone (9% of the activity with apigenin); Petroselinum crispum [Sutter 1972]
- UDP-alpha-D-glucose + 5,7-dihydroxyflavanone -> UDP + 7-O-beta-D-glucosyl-5,7-dihydroxyflavanone (15% of the activity with apigenin); Petroselinum crispum [Sutter 1972]
- UDP-alpha-D-glucose + 7,4'-dihydroxyflavone -> UDP + 7-O-beta-D-glucosyl-7,4'-dihydroxyflavone (20% of the activity with apigenin); Petroselinum crispum [Sutter 1972]
- UDP-alpha-D-glucose + acacetin -> UDP + 7-O-beta-D-glucosylacacetin (24% of the activity with apigenin); Petroselinum crispum [Sutter 1972]
- UDP-alpha-D-glucose + apigenin -> UDP + 7-O-beta-D-glucosylapigenin; Petroselinum crispum [Sutter 1972]
- UDP-alpha-D-glucose + apigenin -> UDP + apigenin 7-O-beta-D-glucoside (29.6% of the activity with eriodictyol); Arabidopsis thaliana [Kim 2006]
- UDP-alpha-D-glucose + chrysoeriol -> UDP + 7-O-beta-D-glucosylchrysoeriol (63% of the activity with apigenin); Petroselinum crispum [Sutter 1972]
- UDP-alpha-D-glucose + datiscetin -> UDP + 7-O-beta-D-glucosyldatiscetin (9% of the activity with apigenin); Petroselinum crispum [Sutter 1972]
- UDP-alpha-D-glucose + fisetin -> UDP + 7-O-beta-D-glucosylfisetin (14% of the activity with apigenin); Petroselinum crispum [Sutter 1972]
- UDP-alpha-D-glucose + galangin -> UDP + 7-O-beta-D-glucosylgalangin (9% of the activity with apigenin); Petroselinum crispum [Sutter 1972]
- UDP-alpha-D-glucose + kaempferid -> UDP + 7-O-beta-D-glucosylkaempferid (16% of the activity with apigenin); Petroselinum crispum [Sutter 1972]
- UDP-alpha-D-glucose + kaempferol -> UDP + 7-O-beta-D-glucosylkaempferol (11% of the activity with apigenin); Petroselinum crispum [Sutter 1972]
- UDP-alpha-D-glucose + kaempferol -> UDP + kaempferol 7-O-beta-D-glucoside (78.9% of the activity with eriodictyol); Arabidopsis thaliana [Kim 2006]
- UDP-alpha-D-glucose + luteolin -> UDP + 7-O-beta-D-glucosylluteolin (210% of the activity with apigenin); Petroselinum crispum [Sutter 1972]
- UDP-alpha-D-glucose + naringenin -> UDP + 7-O-beta-D-glucosylnaringenin (45% of the activity with apigenin); Petroselinum crispum [Sutter 1972]
- UDP-alpha-D-glucose + quercetin -> UDP + 7-O-beta-D-glucosylquercetin (16% of the activity with apigenin); Petroselinum crispum [Sutter 1972]
- UDP-alpha-D-glucose + quercetin -> UDP + quercetin 7-O-beta-D-glucoside (64.1% of the activity with eriodictyol); Arabidopsis thaliana [Kim 2006]
- UDP-D-glucose + corylifol A -> UDP + corylifol A-4'-O-beta-D-glucopyranoside; Bacillus licheniformis, Bacillus licheniformis DSM 13 [Li 2017]
- UDP-galactose + daidzein -> UDP + 7-O-beta-D-galactosyldaidzein; Glycine max [Yin 2017]
- UDP-galactose + genistein -> UDP + 7-O-beta-D-galactosylgenistein; Glycine max [Yin 2017]
- UDP-galactose + myricetin -> UDP + 7-O-beta-D-galactosylmyricetin; Glycine max [Yin 2017]
- UDP-galactose + quercetin -> UDP + 7-O-beta-D-galactosylquercetin; Glycine max [Yin 2017]
- UDP-glucose + 2-chlorocinnamic acid -> UDP + 1-O-[2-chlorocinnamoyl]-beta-D-glucopyranose (low activity); Erigeron breviscapus [Yang 2019]
- UDP-glucose + 2-coumaric acid -> UDP + 1-O-[2-coumaroyl]-beta-D-glucopyranose (high activity); Erigeron breviscapus [Yang 2019]
- UDP-glucose + 2-methylcinnamic acid -> UDP + 1-O-[2-methylcinnamoyl]-beta-D-glucopyranose; Erigeron breviscapus [Yang 2019]
- UDP-glucose + 3-chlorocinnamic acid -> UDP + 1-O-[3-chlorocinnamoyl]-beta-D-glucopyranose (low activity); Erigeron breviscapus [Yang 2019]
- UDP-glucose + 3-hydroxycoumarin -> UDP + ? (high activity); Erigeron breviscapus [Yang 2019]
- UDP-glucose + 3-hydroxycoumarin -> UDP + ? (higher activity); Erigeron breviscapus [Yang 2019]
- UDP-glucose + 4-coumaric acid -> UDP + 1-O-[4-coumaroyl]-beta-D-glucopyranose; Erigeron breviscapus [Yang 2019]
- UDP-glucose + 4-coumaric acid -> UDP + 1-O-[4-coumaroyl]-beta-D-glucopyranose (high activity); Erigeron breviscapus [Yang 2019]
- UDP-glucose + 7-hydroxyflavone -> UDP + 7-O-beta-D-glucosyl-7-hydroxyflavone; Bacillus licheniformis, Bacillus licheniformis DSM 13 [Cho 2019]
- UDP-glucose + apigenin -> UDP + ?; Erigeron breviscapus [Yang 2019]
- UDP-glucose + apigenin -> UDP + ? (low activity); Erigeron breviscapus [Yang 2019]
- UDP-glucose + apigenin -> UDP + apigenin 7-O-glucoside; Oryza sativa Japonica Group [Peng 2017]
- UDP-glucose + baicalein -> UDP + ? (high activity); Erigeron breviscapus [Yang 2019]
- UDP-glucose + baicalein -> UDP + ? (low activity); Erigeron breviscapus [Yang 2019]
- UDP-glucose + biochanin A -> UDP + ?; Erigeron breviscapus [Yang 2019]
- UDP-glucose + biochanin A -> UDP + ? (very low activity); Erigeron breviscapus [Yang 2019]
- UDP-glucose + caffeic acid -> UDP + 1-O-caffeoyl-beta-D-glucopyranose; Erigeron breviscapus [Yang 2019]
- UDP-glucose + caffeic acid -> UDP + 1-O-caffeoyl-beta-D-glucopyranose (low activity); Erigeron breviscapus [Yang 2019]
- UDP-glucose + chrysin -> UDP + ?; Erigeron breviscapus [Yang 2019]
- UDP-glucose + chrysin -> UDP + ? (low activity); Erigeron breviscapus [Yang 2019]
- UDP-glucose + daidzein -> UDP + 7-O-beta-D-glucosyldaidzein; Glycine max [Yin 2017]
- UDP-glucose + eriodictyol -> UDP + 7-O-beta-D-glucosyl-eriodictyol; Arabidopsis thaliana [Kim 2006]
- UDP-glucose + ferulic acid -> UDP + 1-O-feruolyl-beta-D-glucopyranose; Erigeron breviscapus [Yang 2019]
- UDP-glucose + ferulic acid -> UDP + 1-O-feruolyl-beta-D-glucopyranose (higher activity); Erigeron breviscapus [Yang 2019]
- UDP-glucose + genistein -> UDP + 4'-O-(beta-D-glucopyranosyl)genistein + 7-O-(beta-D-glucopyranosyl)genistein; Bacillus licheniformis, Bacillus licheniformis DSM 13 [Parajuli 2017]
- UDP-glucose + genistein -> UDP + 7-O-(beta-D-glucopyranosyl)genistein; Arabidopsis thaliana [Parajuli 2017]
- UDP-glucose + genistein -> UDP + 7-O-beta-D-glucosylgenistein; Glycine max [Yin 2017]
- UDP-glucose + genistein -> UDP + ?; Erigeron breviscapus [Yang 2019]
- UDP-glucose + luteolin -> UDP + 7-O-beta-D-glucosyl-luteolin (92.1% of the activity with eriodictyol); Arabidopsis thaliana [Kim 2006]
- UDP-glucose + luteolin -> UDP + ?; Erigeron breviscapus [Yang 2019]
- UDP-glucose + myricetin -> UDP + 7-O-beta-D-glucosylmyricetin; Glycine max [Yin 2017]
- UDP-glucose + naringenin -> UDP + 7-O-beta-D-glucosyl-naringenin (71.6% of the activity with eriodictyol); Arabidopsis thaliana [Kim 2006]
- UDP-glucose + naringenin -> UDP + ?; Erigeron breviscapus [Yang 2019]
- UDP-glucose + oroxylin A -> UDP + ?; Erigeron breviscapus [Yang 2019]
- UDP-glucose + oroxylin A -> UDP + ? (low activity); Erigeron breviscapus [Yang 2019]
- UDP-glucose + quercetin -> UDP + ?; Erigeron breviscapus [Yang 2019]
- UDP-glucose + scutellarein -> UDP + ? (high activity); Erigeron breviscapus [Yang 2019]
- UDP-glucose + scutellarein -> UDP + ? (low activity); Erigeron breviscapus [Yang 2019]
- UDP-glucose + sinapic acid -> UDP + 1-O-sinapoyl-beta-D-glucopyranose; Erigeron breviscapus [Yang 2019]
- UDP-glucose + sinapic acid -> UDP + 1-O-sinapoyl-beta-D-glucopyranose (low activity); Erigeron breviscapus [Yang 2019]
- UDP-glucose + vanillic acid -> UDP + ? (low activity); Erigeron breviscapus [Yang 2019]
- UDP-glucose + wogonin -> UDP + ?; Erigeron breviscapus [Yang 2019]
- UDP-glucose + wogonin -> UDP + ? (low activity); Erigeron breviscapus [Yang 2019]

Metals and ions:
- Mg2+ (optimum concentration in the assay is 10 mM); Bacillus licheniformis [Cho 2019]

Activators (+):
- bovine serum albumin (stimulates); Petroselinum crispum [Sutter 1972]

Inhibitors (-):
- no inhibition by EDTA; no inhibition by EDTA; Erigeron breviscapus [Yang 2019]
- (NH4)2SO4 (weak); Petroselinum crispum [Sutter 1972]
- Co2+; Erigeron breviscapus [Yang 2019]
- Cu2+; Erigeron breviscapus [Yang 2019]
- ethylene monomethylether; Petroselinum crispum [Sutter 1972]
- Tris-HCl (in 1 M Tris-HCl buffer the reaction rate is 70% of that observed in 0.1 M buffer); Petroselinum crispum [Sutter 1972]
- UDP (weak); Petroselinum crispum [Sutter 1972]
- Zn2+; Erigeron breviscapus [Yang 2019]

KM:
- 0.0015 mM for luteolin; Petroselinum crispum [Sutter 1972]
- 0.0018 mM for eriodictyol (pH 7.0); Arabidopsis thaliana [Kim 2006]
- 0.0027 mM for apigenin; Petroselinum crispum [Sutter 1972]
- 0.01 mM for naringenin; Petroselinum crispum [Sutter 1972]
- 0.02 mM for daidzein (isoform UGT73C20, cosubstrate UDP-glucose, pH 7.5, 30°C); Glycine max [Yin 2017]
- 0.0263 mM for kaempferol (pH 7.0); Arabidopsis thaliana [Kim 2006]
- 0.0353 mM for quercetin (pH 7.0); Arabidopsis thaliana [Kim 2006]
- 0.049 mM for myricetin (isoform UGT92G4, cosubstrate UDP-glucose, pH 7.5, 30°C); Glycine max [Yin 2017]
- 0.06 mM for myricetin (isoform UGT73C20, cosubstrate UDP-glucose, pH 7.5, 30°C); Glycine max [Yin 2017]
- 0.0699 mM for 4-coumaric acid (pH 6.0, 40°C, recombinant enzyme); Erigeron breviscapus [Yang 2019]
- 0.088 mM for 4-coumaric acid (pH 6.0, 40°C, recombinant enzyme); Erigeron breviscapus [Yang 2019]
- 0.12 mM for UDPglucose (reaction with apigenin); Petroselinum crispum [Sutter 1972]
- 0.1288 mM for 4-coumaric acid (pH 6.0, 40°C, recombinant enzyme); Erigeron breviscapus [Yang 2019]
- 0.2208 mM for 4-coumaric acid (pH 6.0, 40°C, recombinant enzyme); Erigeron breviscapus [Yang 2019]
- 0.254 mM for 4-coumaric acid (pH 6.0, 40°C, recombinant enzyme); Erigeron breviscapus [Yang 2019]
- 0.26 mM for TDPglucose (reaction with apigenin); Petroselinum crispum [Sutter 1972]
- 0.3 mM for quercetin (isoform UGT88E19, cosubstrate UDP-glucose, pH 7.5, 30°C); Glycine max [Yin 2017]
- 0.329 mM for 4-coumaric acid (pH 6.0, 40°C, recombinant enzyme); Erigeron breviscapus [Yang 2019]
- 0.33 mM for genistein (isoform UGT88E19, cosubstrate UDP-glucose, pH 7.5, 30°C); Glycine max [Yin 2017]
- 0.38 mM for genistein (isoform UGT73C20, cosubstrate UDP-glucose, pH 7.5, 30°C); Glycine max [Yin 2017]
- 0.97 mM for daidzein (isoform UGT88E19, cosubstrate UDP-glucose, pH 7.5, 30°C); Glycine max [Yin 2017]
- 2.07 mM for TDP-glucose (wild-type, pH 8.0, temperature not specified in the publication); Bacillus licheniformis [Cho 2019]
- 2.19 mM for TDP-glucose (mutant R282W, pH 8.0, temperature not specified in the publication); Bacillus licheniformis [Cho 2019]
- 2.88 mM for corylifol A (pH 9.6, temperature not specified in the publication); Bacillus licheniformis [Li 2017]

kcat:
- 0.001 s-1 for daidzein (isoform UGT73C20, cosubstrate UDP-glucose, pH 7.5, 30°C); Glycine max [Yin 2017]
- 0.005 s-1 for genistein (isoform UGT73C20, cosubstrate UDP-glucose, pH 7.5, 30°C); Glycine max [Yin 2017]
- 0.0097 s-1 for 4-coumaric acid (pH 6.0, 40°C, recombinant enzyme); Erigeron breviscapus [Yang 2019]
- 0.012 s-1 for myricetin (isoform UGT73C20, cosubstrate UDP-glucose, pH 7.5, 30°C); Glycine max [Yin 2017]
- 0.0125 s-1 for 4-coumaric acid (pH 6.0, 40°C, recombinant enzyme); Erigeron breviscapus [Yang 2019]
- 0.013 s-1 for myricetin (isoform UGT92G4, cosubstrate UDP-glucose, pH 7.5, 30°C); Glycine max [Yin 2017]
- 0.0147 s-1 for 4-coumaric acid (pH 6.0, 40°C, recombinant enzyme); Erigeron breviscapus [Yang 2019]
- 0.0332 s-1 for 4-coumaric acid (pH 6.0, 40°C, recombinant enzyme); Erigeron breviscapus [Yang 2019]
- 0.0338 s-1 for 4-coumaric acid (pH 6.0, 40°C, recombinant enzyme); Erigeron breviscapus [Yang 2019]
- 0.039 s-1 for genistein (isoform UGT88E19, cosubstrate UDP-glucose, pH 7.5, 30°C); Glycine max [Yin 2017]
- 0.0505 s-1 for 4-coumaric acid (pH 6.0, 40°C, recombinant enzyme); Erigeron breviscapus [Yang 2019]
- 0.055 s-1 for daidzein (isoform UGT88E19, cosubstrate UDP-glucose, pH 7.5, 30°C); Glycine max [Yin 2017]
- 0.1 s-1 for quercetin (isoform UGT88E19, cosubstrate UDP-glucose, pH 7.5, 30°C); Glycine max [Yin 2017]

kcat/KM:
- 0.013 mM-1 s-1 for genistein (isoform UGT73C20, cosubstrate UDP-glucose, pH 7.5, 30°C); Glycine max [Yin 2017]
- 0.05 mM-1 s-1 for daidzein (isoform UGT73C20, cosubstrate UDP-glucose, pH 7.5, 30°C); Glycine max [Yin 2017]
- 0.057 mM-1 s-1 for daidzein (isoform UGT88E19, cosubstrate UDP-glucose, pH 7.5, 30°C); Glycine max [Yin 2017]
- 0.067 mM-1 s-1 for 4-coumaric acid (pH 6.0, 40°C, recombinant enzyme); Erigeron breviscapus [Yang 2019]
- 0.097 mM-1 s-1 for 4-coumaric acid (pH 6.0, 40°C, recombinant enzyme); Erigeron breviscapus [Yang 2019]
- 0.103 mM-1 s-1 for 4-coumaric acid (pH 6.0, 40°C, recombinant enzyme); Erigeron breviscapus [Yang 2019]
- 0.12 mM-1 s-1 for genistein (isoform UGT88E19, cosubstrate UDP-glucose, pH 7.5, 30°C); Glycine max [Yin 2017]
- 0.139 mM-1 s-1 for 4-coumaric acid (pH 6.0, 40°C, recombinant enzyme); Erigeron breviscapus [Yang 2019]
- 0.199 mM-1 s-1 for 4-coumaric acid (pH 6.0, 40°C, recombinant enzyme); Erigeron breviscapus [Yang 2019]
- 0.2 mM-1 s-1 for myricetin (isoform UGT73C20, cosubstrate UDP-glucose, pH 7.5, 30°C); Glycine max [Yin 2017]
- 0.27 mM-1 s-1 for myricetin (isoform UGT92G4, cosubstrate UDP-glucose, pH 7.5, 30°C); Glycine max [Yin 2017]
- 0.33 mM-1 s-1 for quercetin (isoform UGT88E19, cosubstrate UDP-glucose, pH 7.5, 30°C); Glycine max [Yin 2017]
- 0.377 mM-1 s-1 for 4-coumaric acid (pH 6.0, 40°C, recombinant enzyme); Erigeron breviscapus [Yang 2019]

Specific activity:
- 0.401 µmol/min/mg; Petroselinum crispum [Sutter 1972]

Function:
- physiological function (isoform UGT706D1 and UGT707A2 are the two major flavone UGTs responsible for glucosylation 7-OH and 5-OH groups of rice flavones, respectively. UGT706D1-overexpression plants display increased accumulation of flavone 7-O-glucosides and flavone 7-O-rutinoside. Flavone O-glucoside content correlates with UV-B tolerance. O-glycosylated flavones play a positive role in plant UV-B protection and flavone 5-O-glucosides are more effective UV-B protectants than flavone 7-O-glucosides); Oryza sativa Japonica Group [Peng 2017]

Localisation:
- soluble; Petroselinum crispum [Sutter 1972]

Source tissue:
- cell suspension culture (extractable activity is drastically increased by illuminating the cells with white light and the maximum activity is reached 24 h after the onset of illumination); Petroselinum crispum [Sutter 1972]
- flower (high expression); Arabidopsis thaliana [Kim 2006]
- leaf (high expression); Arabidopsis thaliana [Kim 2006]
- leaf (transcriptome sequencing in leaves); Erigeron breviscapus [Yang 2019]
- root; Arabidopsis thaliana [Kim 2006]
- stem; Arabidopsis thaliana [Kim 2006]

Variants:
- H14A (81% of wild-type activity with UDP-glucose, 9% of wild-type activity with TDP-glucose); Bacillus licheniformis [Cho 2019]
- R282W (increase in activity with TDP-glucose); Bacillus licheniformis [Cho 2019]

Subunits:
- x * 46000, SDS-PAGE; Bacillus licheniformis [Cho 2019]
- x * 54800, calculated from sequence; Arabidopsis thaliana [Kim 2006]

Molecular weight:
- 50000 Da (gel filtration); Petroselinum crispum [Sutter 1972]
- 54800 Da (x * 54800, calculated from sequence); Arabidopsis thaliana [Kim 2006]

pH optimum:
- 6 (assay at); Erigeron breviscapus [Yang 2019]
- 7.5; Petroselinum crispum [Sutter 1972]
- 9; Bacillus licheniformis [Cho 2019]

pH range:
- 6-9 (pH 6.0: about 35% of maximal activity, pH 9.0: about 50% of maximal activity); Petroselinum crispum [Sutter 1972]

Temperature optimum:
- 30-40 °C (recombinant enzyme); Erigeron breviscapus [Yang 2019]
- 40-50 °C (recombinant enzyme); Erigeron breviscapus [Yang 2019]

pH stability:
- 6.5 (rapid loss of activity below); Petroselinum crispum [Sutter 1972]
- 7.5-8.5 (most stable); Petroselinum crispum [Sutter 1972]
- 9.5 (above, rapid loss of activity above); Petroselinum crispum [Sutter 1972]

Storage:
- 3°C, t1/2: 1 month in 0.05 M Tris-HCl buffer, pH 7.5, 7 mM 2-mercaptoethanol; Petroselinum crispum [Sutter 1972]

Crystal structure:
- molecular modeling and docking of substrates TDP-glucose and 7-hydroxyflavone; Bacillus licheniformis [Cho 2019]

Cloning:
- expression in Escherichia coli; Bacillus licheniformis [Cho 2019]
- expression in Escherichia coli as a glutathione S-transferase fusion protein; Arabidopsis thaliana [Kim 2006]
- UGT75L25, DNA and amino acid sequence determination and analysis, sequence comparisons and phylogenetic analysis and tree, recombinant expression in Escherichia coli; Erigeron breviscapus [Yang 2019]
- UGT75X1, DNA and amino acid sequence determination and analysis, sequence comparisons and phylogenetic analysis and tree, recombinant expression in Escherichia coli; Erigeron breviscapus [Yang 2019]

Purification:
- partial; Petroselinum crispum [Sutter 1972]
- recombinant UGT75L25 from Escherichia coli by affinity chromatography on chitin; Erigeron breviscapus [Yang 2019]
- recombinant UGT75X1 from Escherichia coli by affinity chromatography on chitin; Erigeron breviscapus [Yang 2019]

Application:
- synthesis (biotransformation of eriodictyol using Escherichi coli expressing AtGT-2); Arabidopsis thaliana [Kim 2006]

Names used:
- AtGT-2; Arabidopsis thaliana [Kim 2006]
- EbUGT; Erigeron breviscapus [Yang 2019]
- F7GlcT; Oryza sativa Japonica Group [Peng 2017]
- flavonoid 7-O-UGT; Erigeron breviscapus [Yang 2019]
- UGT706D1; Oryza sativa Japonica Group [Peng 2017]
- UGT73C20; Glycine max [Yin 2017]
- UGT75L25; Erigeron breviscapus [Yang 2019]
- UGT75X1; Erigeron breviscapus [Yang 2019]
- UGT88E19; Glycine max [Yin 2017]
- UGT89C1; Arabidopsis thaliana [Parajuli 2017]
- UGT92G4; Glycine max [Yin 2017]
- YjiC; Bacillus licheniformis [Li 2017, Cho 2019, Parajuli 2017]

References:
[Sutter 1972] Sutter, A.; Ortmann, R.; Grisebach, H. Purification and properties of an enzyme from cell suspension cultures of parsley catalyzing the transfer of D-glucose from UDP-D-glucose to flavonoids (1972), Biochim. Biophys. Acta, 258, 71-87.
[Kim 2006] Kim, J.H.; Kim, B.G.; Park, Y.; Ko, J.H.; Lim, C.E.; Lim, J.; Lim, Y.; Ahn, J. Characterization of flavonoid 7-O-glucosyltransferase from Arabidopsis thaliana (2006), Biosci. Biotechnol. Biochem., 70, 1471-1477.
[Li 2017] Li, N.; Miao, J.; Li, J.; Zhao, Y.; Li, H.; Dai, Y.; Huo, Q.; Wu, C.; Ma, T. Enzymatic synthesis of novel corylifol A glucosides via a UDP-glycosyltransferase (2017), Carbohydr. Res., 446-447, 61-67 .
[Cho 2019] Cho, K.; Kim, T.; Le, T.; Nguyen, H.; Oh, S.; Pandey, R.; Sohng, J. Altering UDP-glucose donor substrate specificity of Bacillus licheniformis glycosyltransferase towards TDP-glucose (2019), J. Microbiol. Biotechnol., 29, 268-273 .
[Peng 2017] Peng, M.; Shahzad, R.; Gul, A.; Subthain, H.; Shen, S.; Lei, L.; Zheng, Z.; Zhou, J.; Lu, D.; Wang, S.; Nishawy, E.; Liu, X.; Tohge, T.; Fernie, A.R.; Luo, J. Differentially evolved glucosyltransferases determine natural variation of rice flavone accumulation and UV-tolerance (2017), Nat. Commun., 8, 1975 .
[Yin 2017] Yin, Q.; Shen, G.; Di, S.; Fan, C.; Chang, Z.; Pang, Y. Genome-wide identification and functional characterization of UDP-glucosyltransferase genes involved in flavonoid biosynthesis in Glycine max (2017), Plant Cell Physiol., 58, 1558-1572 .
[Parajuli 2017] Parajuli, P.; Pandey, R.; Huyen Nguyen, T.; Shrestha, B.; Yamaguchi, T.; Sohng, J. Biosynthesis of natural and non-natural genistein glycosides (2017), RSC Adv., 7, 16217-16231 .
[Yang 2019] Yang, Y.; Liu, M.; Zhang, W.; Cao, Y.; Li, C.; Wang, W. Identification and characterization of two new 1-O-acyl-glucose-ester forming glucosyltransferases from Erigeron breviscapus (2019), J. Agric. Food Chem., 67, 2848-2855 .